Organism: Homo sapiens
Source: UniProt tissue, tissue

Members (3):
1. CRTC1, GDNF, RBM11

Category: Prefrontal cortex